PPP2R5D: innate immunity interactions
Curated in InnateDB. Organism: Homo sapiens.

PPFIA1 interacts with PPP2R5D (physical association). pull down, T cell, embryonic kidney cell line, PMID 16189514; affinity chromatography technology, PMID 16189514
PPP2R5D interacts with NEK1 (physical association). two hybrid, PMID 14690447